MNXR116803: RXN-11249.c

Reaction: 4-[(4E,6E)-3-oxo-7-phenylhepta-4,6-dien-1-yl]cyclohexa-3,5-diene-1,2-dione = 1-phenyl-7-(3,4-dihydroxyphenyl)-hepta-1,3-dien-5-one
Not balanced or not checked.
Compounds:
- 4-[(4E,6E)-3-oxo-7-phenylhepta-4,6-dien-1-yl]cyclohexa-3,5-diene-1,2-dione (MNXM10161; metacycM:CPD-12204), C19H16O3, charge 0, SMILES O=C(/C=C/C=C/C1=CC=CC=C1)CCC1=CC(=O)C(=O)C=C1
- 1-phenyl-7-(3,4-dihydroxyphenyl)-hepta-1,3-dien-5-one (MNXM7998; metacycM:CPD-12202), C19H18O3, charge 0, SMILES O=C(/C=C/C=C/C1=CC=CC=C1)CCC1=CC=C(O)C(O)=C1

The same reaction in each source database:
- MetaCyc RXN-11249: 1-phenyl-7-(3,4-dihydroxyphenyl)-hepta-1,3-dien-5-one = 4-[(4E,6E)-3-oxo-7-phenylhepta-4,6-dien-1-yl]cyclohexa-3,5-diene-1,2-dione
- ModelSEED rxn21576 (RXN-11249.c): 1-phenyl-7-(3,4-dihydroxyphenyl)-hepta-1,3-dien-5-one = 2 H+ + 4-[(4E,6E)-3-oxo-7-phenylhepta-4,6-dien-1-yl]cyclohexa-3,5-diene-1,2-dione
